Organism: Mus musculus
Source: MitoCarta3.0 (Rath et al. 2021, PMID:33174596)

Members (5):
- Pcca (propionyl-Coenzyme A carboxylase, alpha polypeptide): (matrix)
- Pcx (pyruvate carboxylase): (matrix)
- Mccc1 (methylcrotonoyl-Coenzyme A carboxylase 1 (alpha)): (matrix)
- Acaca (acetyl-Coenzyme A carboxylase alpha): (matrix)
- Acacb (acetyl-Coenzyme A carboxylase beta): (outer membrane)

Mitochondrial pathway: Biotin utilizing proteins
Parent terms: is a Vitamin metabolism
